Curated chemical-gene interactions, Comparative Toxicogenomics Database
Organism: Daphnia magna

Effects on cell and tissue processes:
- [Atrazine affects phosphatidylcholine metabolic process] which results in decreased abundance of the compound, in Tissues (PMID 28542405)
- [Docosahexaenoic Acids affects phosphatidylcholine metabolic process] which results in decreased abundance of the compound, in Tissues (PMID 28542405)
- [Linoleic Acid affects phosphatidylcholine metabolic process] which results in decreased abundance of the compound, in Tissues (PMID 28542405)
- [Triclosan affects phosphatidylcholine metabolic process] which results in decreased abundance of the compound, in Tissues (PMID 28542405)

Compound: Phosphatidylcholines (MeSH D010713)
